MNXR174276: Bacillus subtilis ribonuclease

Reaction: 23-Cyclic-Nucleotides (MNXM481831) = RNA-Holder (MNXM681160) + H2O (WATER)
Not balanced or not checked.
Compounds:
- 23-Cyclic-Nucleotides (MNXM481831; seedM:cpd21924)
- RNA-Holder (MNXM681160; seedM:cpd28041), C10H14O16P3*4, charge -3, SMILES [*]OP(=O)([O-])OC[C@H]1O[C@@H]([*])[C@H](O)[C@@H]1OP(=O)([O-])OC[C@H]1O[C@@H]([*])[C@H](O)[C@@H]1OP(=O)([O-])O[*]
- H2O (WATER; mnx:WATER), H2O, charge 0, SMILES [H]O[H]
EC numbers: 3.1.27.2 (Transferred entry: 4.6.1.22)

The same reaction in each source database:
- ModelSEED rxn17841 (Bacillus subtilis ribonuclease; 3.1.27.2-RXN.c; Proteus mirabilis RNase; ribonucleate nucleotido-2'-transferase (cyclizing)): H2O + RNA-Holder = 23-Cyclic-Nucleotides
